Nickel (II) chloride hexahydrate (cpd30720) in ModelSEED biochemistry

Synonyms: NiCl2-6H2O; Nickel chloride hexahydrate; nickel chloride hexahydrate; nickel dichloride hexahydrate; nickel(II) chloride hexahydrate; nickel(II) chloride, hexahydrate

MetaCyc CPD-22886

Formed in:
- Nickel (II) chloride hexahydrate [inside] <=> Nickel (II) chloride hexahydrate [outside] (rxn39132)